A compound

Properties
* Formula: C16H12O4
* Exact mass: 268.0736
* Mol weight: 268.26

Reactions
* Daidzein + S-Adenosyl-L-methionine <=> this compound + S-Adenosyl-L-homocysteine (R07724, EC 2.1.1.150)

Pathways
* Isoflavonoid biosynthesis (map00943)
* Biosynthesis of phenylpropanoids (map01061)
* Biosynthesis of secondary metabolites (map01110)

Classification
* Lipids > PK  Polyketides > PK12 Flavonoids > PK1205 Isoflavonoids
* Phytochemical compounds > Flavonoids > Isoflavonoids > Isoflavones

Name of this compound: Isoformononetin
KEGG compound C12125
Also called: 4'-Hydroxy-7-methoxyisoflavone

Cross-references
* PubChem: 14272
* ChEBI: 29608
* LIPIDMAPS: LMPK12050039
* KNApSAcK: C00009382
* PDB-CCD: HMO[PDBj]
* NIKKAJI: J11.633E
